4-aminobutanoate degradation: steps and enzymes across species

Class: Amino-acid degradation. Curated in 21 organisms.

Members:
- Succinate-semialdehyde dehydrogenase, mitochondrial (EC 1.2.1.24), 10 proteins: succinate semialdehyde + NAD(+) + H2O = succinate + NADH + 2 H(+)
- 4-aminobutyrate aminotransferase (EC 2.6.1.19, 2.6.1.22), 4 proteins: 4-aminobutanoate + 2-oxoglutarate = succinate semialdehyde + L-glutamate; (S)-3-amino-2-methylpropanoate + 2-oxoglutarate = 2-methyl-3-oxopropanoate + L-glutamate
- Succinate-semialdehyde dehydrogenase [NADP(+)] (EC 1.2.1.79), 2 proteins: succinate semialdehyde + NADP(+) + H2O = succinate + NADPH + 2 H(+)
- Probable succinate-semialdehyde dehydrogenase [NADP(+)] (EC 1.2.1.79), 2 proteins: succinate semialdehyde + NADP(+) + H2O = succinate + NADPH + 2 H(+)
- Gamma-aminobutyric acid permease, 2 proteins: 4-aminobutanoate(in) + H(+)(in) = 4-aminobutanoate(out) + H(+)(out); beta-alanine(in) + H(+)(in) = beta-alanine(out) + H(+)(out)
- Probable 4-aminobutyrate aminotransferase (EC 2.6.1.19, 2.6.1.22), 1 protein: 4-aminobutanoate + 2-oxoglutarate = succinate semialdehyde + L-glutamate; (S)-3-amino-2-methylpropanoate + 2-oxoglutarate = 2-methyl-3-oxopropanoate + L-glutamate
- Succinate-semialdehyde dehydrogenase [NADP(+)] GabD (EC 1.2.1.79, 1.2.1.-), 1 protein: succinate semialdehyde + NADP(+) + H2O = succinate + NADPH + 2 H(+); 5-oxopentanoate + NADP(+) + H2O = glutarate + NADPH + 2 H(+)
- 4-aminobutyrate aminotransferase GabT (EC 2.6.1.19, 2.6.1.48), 1 protein: 4-aminobutanoate + 2-oxoglutarate = succinate semialdehyde + L-glutamate; 5-aminopentanoate + 2-oxoglutarate = 5-oxopentanoate + L-glutamate
- Succinate semialdehyde dehydrogenase [NAD(P)+] Sad (EC 1.2.1.16), 1 protein: succinate semialdehyde + NAD(+) + H2O = succinate + NADH + 2 H(+); succinate semialdehyde + NADP(+) + H2O = succinate + NADPH + 2 H(+)
- Putative aldehyde-dehydrogenase-like protein y4uC (EC 1.2.1.-), 1 protein
- Succinate-semialdehyde dehydrogenase [NADP(+)] 1 (EC 1.2.1.16), 1 protein: succinate semialdehyde + NAD(+) + H2O = succinate + NADH + 2 H(+); succinate semialdehyde + NADP(+) + H2O = succinate + NADPH + 2 H(+)
- Succinate-semialdehyde dehydrogenase [NADP(+)] 2 (EC 1.2.1.16), 1 protein: succinate semialdehyde + NAD(+) + H2O = succinate + NADH + 2 H(+); succinate semialdehyde + NADP(+) + H2O = succinate + NADPH + 2 H(+)
- Succinate-semialdehyde dehydrogenase [NADP(+)] (EC 1.2.1.16), 1 protein: succinate semialdehyde + NAD(+) + H2O = succinate + NADH + 2 H(+); succinate semialdehyde + NADP(+) + H2O = succinate + NADPH + 2 H(+)
